Relations of Homo sapiens 10-Hydroxy-octadec-12Z-enoate-9-beta-D-glucuronide in Recon X, through Pathway Commons
Pathway Commons derived these pairs by rule from the database's reactions. Any PMIDs belong to those reactions, and may not test the pair.

10-Hydroxy-octadec-12Z-enoate-9-beta-D-glucuronide is produced from UDP-alpha-D-glucuronate(3-) [PMID 10933884].